MNXR118124: reaction in the MetaNetX namespace

Reaction: lupeol (MNXM4039) + a reduced flavin (MNXM728238) + O2 (MNXM735438) = an oxidized flavin (MNXM729100) + betulin (MNXM736192) + H2O (WATER)
Not balanced or not checked.
Compounds:
- lupeol (MNXM4039; chebi:6570), C30H50O, charge 0, SMILES C=C(C)[C@@H]1CC[C@]2(C)CC[C@]3(C)[C@H](CC[C@@H]4[C@@]5(C)CC[C@H](O)C(C)(C)[C@@H]5CC[C@]43C)[C@@H]12
- a reduced flavin (MNXM728238; chebi:62787), C12H11N4O2*, charge 0, SMILES [*]N1C2=CC(C)=C(C)C=C2NC2=C1NC(=O)NC2=O
- O2 (MNXM735438; chebi:15379), O2, charge 0, SMILES O=O
- an oxidized flavin (MNXM729100; chebi:60531), C12H8N4O2*, charge -1, SMILES [*]N1C2=CC(C)=C(C)C=C2N=C2C(=O)[N-]C(=O)N=C21
- betulin (MNXM736192; chebi:3086), C30H50O2, charge 0, SMILES C=C(C)[C@@H]1CC[C@]2(CO)CC[C@]3(C)[C@H](CC[C@@H]4[C@@]5(C)CC[C@H](O)C(C)(C)[C@@H]5CC[C@]43C)[C@@H]12
- H2O (WATER; mnx:WATER), H2O, charge 0, SMILES [H]O[H]

The same reaction in each source database:
- MetaCyc RXN-13497: lupeol + a reduced [NADPH-hemoprotein reductase] + dioxygen => betulin + an oxidized [NADPH-hemoprotein reductase] + H2O
